Signalling family: CD99 signalling
Organism: Mus musculus
Source: CellChatDB v2

Ligand -> receptor pairs (+ joins subunits):
1. Cd99 -> Pilra (cell-cell contact; PMID 18234675)
2. Cd99 -> Cd99 (cell-cell contact; KEGG: mmu04514)
3. Cd99 -> Pilrb1 (cell-cell contact; PMID 18234675)
4. Cd99 -> Pilrb2 (cell-cell contact; PMID 18234675)

Ligand-side genes: Cd99 (CD99 antigen)
Receptor genes: Cd99 (CD99 antigen); Pilra (Paired immunoglobulin-like type 2 receptor alpha); Pilrb1; Pilrb2 (Paired immunoglobulin-like type 2 receptor beta-2)